Organism: Homo sapiens
EC: 2.7.11.22, 2.7.11.23
Location: Nucleus; Cytoplasm
General function: Involved in protein kinase activity
Specific function: Appears to play multiple roles in cell cycle progression, cytokinesis and apoptosis. The p110 isoforms have been suggested to be involved in pre-mRNA splicing, potentially by phosphorylating the splicing protein SFRS7. The p58 isoform may act as a negative regulator of normal cell cycle progression
Domains: Pkinase (PF00069)

Associated metabolites
Magnesium; Adenosine triphosphate; ADP

Gene Ontology
Function: binding; protein serine/threonine kinase activity; protein kinase activity; atp binding; adenyl ribonucleotide binding; adenyl nucleotide binding; purine nucleoside binding; nucleoside binding; kinase activity; transferase activity, transferring phosphorus-containing groups; transferase activity; catalytic activity
Process: protein amino acid phosphorylation; metabolic process; phosphorylation; phosphate metabolic process; cellular metabolic process; phosphorus metabolic process

References
PMID 15489334, PMID 16710414, PMID 18669648, PMID 19690332, PMID 19369195, PMID 17081983, PMID 18220336, PMID 8195233, PMID 9750192, PMID 10882096, PMID 12501247, PMID 12624090

Protein: Cell division protein kinase 11A (gene CDK11A, UniProt Q9UQ88, HMDBP08706, locus 1p36.33); also called Cell division cycle 2-like protein kinase 2, Galactosyltransferase-associated protein kinase p58/GTA, PITSLRE serine/threonine-protein kinase CDC2L2